Curated chemical-gene interactions, Comparative Toxicogenomics Database
Organism: Equus caballus

Interactions in context:
- the compound inhibits the reaction [[CYP3A94 protein results in increased hydroxylation of Testosterone] which results in increased chemical synthesis of 6 beta-hydroxytestosterone] (PMID 28238727)
- the compound inhibits the reaction [[CYP3A94 protein results in increased hydroxylation of Testosterone] which results in increased chemical synthesis of Hydroxytestosterones] (PMID 28238727)
- the compound inhibits the reaction [CYP3A94 protein results in increased metabolism of 7-benzyloxy-4-trifluoromethylcoumarin] (PMID 24479850)
- CYP3A95 protein alternative form affects the susceptibility to the compound (PMID 31108125)
- the compound inhibits the reaction [[CYP3A95 protein results in increased hydroxylation of Testosterone] which results in increased chemical synthesis of Hydroxytestosterones] (PMID 28238727)
- the compound inhibits the reaction [CYP3A95 protein results in increased metabolism of 7-benzyloxy-4-trifluoromethylcoumarin] (PMID 24479850)
- the compound inhibits the reaction [[CYP3A97 protein results in increased hydroxylation of Testosterone] which results in increased chemical synthesis of Hydroxytestosterones] (PMID 28238727)

Effects on cell and tissue processes:
- the compound results in decreased androgen metabolic process, in Microsomes, Liver (PMID 24479850)
- [the compound results in decreased androgen metabolic process] which results in decreased chemical synthesis of 11-hydroxytestosterone, in Microsomes, Liver (PMID 24479850)
- [the compound results in decreased androgen metabolic process] which results in decreased chemical synthesis of 6 beta-hydroxytestosterone, in Microsomes, Liver (PMID 24479850)

Compound: Ketoconazole (MeSH D007654)
